Organism: Lacticaseibacillus paracasei (strain ATCC 334 / BCRC 17002 / CCUG 31169 / CIP 107868 / KCTC 3260 / NRRL B-441) (Lactobacillus paracasei)

Sub-pathway: glycine from L-serine
Step 1 of 1: Serine hydroxymethyltransferase, gene glyA (LSEI_1158), UniProt Q03A26, EC 2.1.2.1
  (6R)-5,10-methylene-5,6,7,8-tetrahydrofolate + glycine + H2O = (6S)-5,6,7,8-tetrahydrofolate + L-serine [RHEA:15481]
  Cofactors: pyridoxal 5'-phosphate
  Location: Cytoplasm
  Function: Catalyzes the reversible interconversion of serine and glycine with tetrahydrofolate (THF) serving as the one-carbon carrier. This reaction serves as the major source of one-carbon groups required for the biosynthesis of purines, thymidylate, methionine, and other important biomolecules. Also exhibits THF-independent aldolase activity toward beta-hydroxyamino acids, producing glycine and aldehydes, via a retro-aldol mechanism.
  Evidence for the pathway: by sequence model

Pathway: glycine biosynthesis (amino-acid biosynthesis) in Lacticaseibacillus paracasei (strain ATCC 334 / BCRC 17002 / CCUG 31169 / CIP 107868 / KCTC 3260 / NRRL B-441) (Lactobacillus paracasei).
